MNXR105413: Na(+)/bile acid cotransporter Active transport

Reaction: glycocholate (MNXM1371202) [side 1] + Lepidimoide (MNXM740590) [side 1] = glycocholate (MNXM1371202) [side 2] + Lepidimoide (MNXM740590) [side 2]
Mass and charge balanced. Transport between compartments.
Compounds:
- glycocholate (MNXM1371202; chebi:29746), C26H42NO6, charge -1, SMILES C[C@H](CCC(=O)NCC(=O)[O-])[C@H]1CC[C@H]2[C@@H]3[C@H](O)C[C@@H]4C[C@H](O)CC[C@]4(C)[C@H]3C[C@H](O)[C@]12C
- Lepidimoide (MNXM740590; biggM:HC01787), C12H17NaO10, charge 0, SMILES C[C@@H]1OC(O)[C@H](O[C@H]2OC(C(=O)[O-])=C[C@H](O)[C@H]2O)[C@H](O)[C@H]1O.[Na+]

The same reaction in each source database:
- BiGG r0992 (Na(+)/bile acid cotransporter Active transport): Glycocholate [cytosol] + Lepidimoide [cytosol] = Glycocholate [extracellular] + Lepidimoide [extracellular]
